Compound: Deoxynucleoside
KEGG compound C02269
Also called: 2'-Deoxynucleoside; 2-Deoxy-D-ribosyl-base; 2-Deoxy-D-ribosyl-base1; 2-Deoxy-D-ribosyl-base2; 2'-Deoxyribonucleoside

## Properties
- Formula: C5H9O3R

## Reactions
- Deoxynucleoside 3'-phosphate + H2O <=> Deoxynucleoside + Orthophosphate (R02751, EC 3.1.3.34)
- Thymidine + Base <=> Deoxynucleoside + Thymine (R02806, EC 2.4.2.6)
- Nucleoside 5'-phosphate + Deoxynucleoside <=> Nucleoside + Deoxynucleoside 5'-phosphate (R02934, EC 2.7.1.77)
- Deoxynucleoside + Base <=> Deoxynucleoside + Base (R04168, EC 2.4.2.6)
- Nucleoside + Deoxynucleoside 5'-phosphate <=> Deoxynucleoside + Nucleoside 3'-phosphate (R05304, EC 2.7.1.77)
- ATP + Deoxynucleoside <=> ADP + Deoxynucleoside 5'-phosphate (R05806, EC 2.7.1.145)
- Nucleotide + Deoxynucleoside <=> Nucleoside + Deoxynucleoside 5'-phosphate (R07341, EC 2.7.1.77)
- Deoxynucleoside 5'-phosphate + H2O <=> Deoxynucleoside + Orthophosphate (R10776, EC 3.1.3.89)

## Comment
- Generic compound in reaction hierarchy

## Cross-references
- PubChem: 5329
